Category: ligand regulator
Organism: Homo sapiens
Source: OmniPath, functional category of intercellular communication

Members (141):
, A2M, AGRP, BMP3, BMPER, BMPR2, CCN1, CCN2, CD36, CER1, CHRD, COL1A1, COL1A2, COL2A1, COL3A1, COL6A1, CXCL13, DCN, DKK1, DKK2, DKK4, DRAXIN, EGFR, EMILIN1, ENG, ERBB3, FGFBP1, FGFBP2, FGFBP3, FLT1, FMOD, FRZB, FST, FSTL1, FURIN, GLG1, GPC1, GPC2, GPC3, GPC4, GPC5, GPC6, GREM1, GREM2, HTRA1, IGF2R, IGFALS, IGFBP1, IGFBP2, IGFBP3
IGFBP4, IGFBP5, IGFBP6, IGFBP7, IGFBPL1, IL1RN, IL36RN, IL6ST, IL9R, INHBA, INHBB, INHBC, INHBE, INSR, ITGAV, ITGB3, ITGB4, KAZALD1, KCP, KIT, KL, LEAP2, LEFTY1, LEFTY2, LIFR, LRG1, LRP2, LRRC32, LTBP1, LTBP2, LTBP3, LTBP4, NBL1, NOG, NOTUM, NRP1, NRROS, PCSK6, PDGFA, PDGFB, PORCN, PXDN, RHBDF1, RHBDF2, RPS19, RPS2, RSPO1, RSPO2, RSPO3, RSPO4
S100A13, SCGB1A1, SCGB1C1, SCGB1C2, SCGB1D1, SCGB1D2, SCGB1D4, SCGB2A1, SCGB2A2, SCGB2B2, SCGB3A1, SCGB3A2, SDC1, SDC2, SDC3, SDC4, SERPINF1, SFRP1, SFRP2, SFRP4, SFRP5, SMOC1, SMOC2, SOST, SOSTDC1, SPARC, SPARCL1, SPOCK1, SPOCK2, SPOCK3, SRPX2, SSC4D, TGFB3, TGFBR3, THBS1, TSKU, TWSG1, VASN, WFIKKN1, WFIKKN2, WIF1